CACNG3
Organism: Homo sapiens
Identifier: O60359
Protein name: Voltage-dependent calcium channel gamma-3 subunit

Regulation collected from pathway and interaction resources:
1. Signalling regulators without a cited paper, each activates CACNG3: CAMK2A, OXTR, PRKACA [KEGG]; CNR1 [Wang]
2. Signalling regulators without a cited paper, each inhibits CACNG3: PPP1CA, PPP2R3B [KEGG]; STX1A [Wang]
3. Binding partners, no direction known: RASGRF1 [KEGG, Wang]; RASGRP1 [KEGG, Wang]; RASGRP2 [KEGG, Wang]

Intercellular roles and location: cell surface, intracellular, ion channel, transmembrane, transporter